Curated lipid reactions of one Saccharomyces cerevisiae S288c enzyme (SwissLipids):

- H2O + 1,2-diacyl-sn-glycero-3-phosphoethanolamine + ATP => 1,2-diacyl-sn-glycero-3-phosphoethanolamine + phosphate + ADP + H+ [RHEA:36440]

This is PDR5 (Pleiotropic ABC efflux transporter of multiple drugs, P33302), Saccharomyces cerevisiae S288c.